Automatic matches of the figure's words to Homo sapiens gene names (unchecked): BMP4, IL36G, BMP2, TLR2, OLR1, GNA13, TICAM1

Caption: Graphical summary of human skin fibroblast profiling of SS patients. The Ingenuity Pathways Analysis showed that deficiency of TWIST2 activity impacts connective tissue, importantly in its destruction, degeneration and damage repair. Includes all entities with p < 0.05 and z score ≥ 2 for diseases, functions and upstream regulators. Orange entities repre-sent activated nodes with z score ≥ 2, while blue entities represent inhibited nodes with z score ≤ −2. Ellipses represent transmembrane receptors, diamonds = enzymes, squares = cytokines or growth factors, rectangles = G-protein coupled receptors, octagons = function, crosses = disease, squeezed rectangle = canonical pathway and circles = other.
Paper: Expression Profiling Identifies TWIST2 Target Genes in Setleis Syndrome Patient Fibroblast and Lymphoblast Cells . Noe E. Crespo, et al. Int J Environ Res Public Health. 2021 Feb;18(4):1997. PMC7922891, F6
Pathway figure: Graphical summary of human skin fibroblast profiling of SS patients
